Pathway figure: TEI is a 3-step process
Paper: Transgenerational Epigenetic Inheritance Is Revealed as a Multi-step Process by Studies of the SET-Domain Proteins SET-25 and SET-32. Rachel M Woodhouse, et al. Epigenet Insights. 2019;12:2516865719844214. PMC6466464, F2

Caption: TEI is a 3-step process. We propose that stable heritable silencing requires 3 phases, each with distinct genetic requirements. In response to RNAi, silencing is initiated in the exposed P0 generation by canonical RNAi pathway genes. In most cases, offspring do not inherit gene silencing, but occasionally an unknown trigger results in the establishment of a heritable silencing signal by the putative histone methyltransferases SET-25 and SET-32 in the germline of the P0 individuals. Silencing is then maintained transgenerationally in subsequent generations by small-RNA-associated genes, including HRDE-1 and NRDE-2. The heritable signal passed between generations remains to be elucidated.HRDE-1, heritable RNAi defective-1; NRDE-2, nuclear RNAi defective-2; RNAi, RNA interference; TEI, transgenerational epigenetic inheritance.
